Pathway figure: The final two steps in the biosynthetic pathway of CoA
Paper: A Novel Adenylate Binding Site Confers Phosphopantetheine Adenylyltransferase Interactions with Coenzyme A. Tina Izard. J Bacteriol. 2003 Jul;185(14):4074-4080. PMC164871, F1

Caption: The final two steps in the biosynthetic pathway of CoA. CoA biosynthesis occurs in a series of five steps that utilize pantothenate (vitamin B5), cysteine, and ATP. PPAT catalyzes the penultimate step, the reversible transfer of an adenylyl group from ATP to 4′-phosphopantetheine to form dPCoA and pyrophosphate. Subsequent phosphorylation at the 3′-hydroxyl of the ribose ring by dPCoA kinase produces the acyl group carrier, CoA. For CoA, the 3′-phosphate ADP is shown by a dashed box, the pantothenic acid group of pantetheine is outlined by the solid box, and the β-mercaptoethylamine of pantetheine is not boxed.
